A biochemical reaction

[Equation]
21-Deoxycortisol + [Reduced NADPH---hemoprotein reductase] + Oxygen <=> Cortisol + [Oxidized NADPH---hemoprotein reductase] + H2O

[Compounds]
H2O (C00001, H2O)
Oxygen (C00007, O2)
Cortisol (C00735, C21H30O5)
[Reduced NADPH---hemoprotein reductase] (C03024)
[Oxidized NADPH---hemoprotein reductase] (C03161)
21-Deoxycortisol (C05497, C21H30O4)

[Substrate-product pairs]
Cortisol / 21-Deoxycortisol (RC00157)

[Pathways]
Steroid hormone biosynthesis (map00140)
Metabolic pathways (map01100)

Name of this reaction: 21-deoxycortisol,NADPH-hemoprotein reductase:oxygen oxidoreductase (21-hydroxylating)
KEGG reaction R02838

[Enzymes]
1.14.99.11 estradiol 6beta-monooxygenase (EC 1.14.14.16)

[Orthologs]
steroid 21-monooxygenase (CYP21A, K00513): human CYP21A2

[References]
RYAN KJ and ENGEL LL. Hydroxylation of steroids at carbon 21. J Biol Chem 225:103-14 (1957) PMID:13416221
